# (R)-Salsolinol
KEGG compound C22907
Also called: (+)-Salsolinol; (1R)-1,2,3,4-Tetrahydro-1-methylisoquinoline-6,7-diol

Reactions
  (R)-Salsolinol + H2O <=> Dopamine + Acetaldehyde (R13309, EC 3.5.99.12)
